EC 4.2.3.125: alpha-muurolene synthase

Reaction catalysed:
- (2E,6E)-farnesyl diphosphate = alpha-muurolene + diphosphate
Comments:
- The enzyme has been characterized from the fungus Coprinus cinereus.
- Also gives germacrene A and gamma-muurolene, see EC 4.2.3.23 and EC 4.2.3.126.
Class: Lyases (EC 4.-.-.-) > Carbon-oxygen lyases (EC 4.2.-.-) > Acting on phosphates (EC 4.2.3.-)
Rhea reactions: (2E,6E)-farnesyl diphosphate = alpha-muurolene + diphosphate (RHEA:33103)
Cofactors recorded on its proteins: Mg(2+) (11), Mn(2+) (1)
Pathways recorded on its proteins:
- Secondary metabolite biosynthesis; terpenoid biosynthesis (2)

Swiss-Prot proteins (11 in 7 organisms):
- Badhamia polycephala (Many-headed slime mold) (Physarum polycephalum): TPS1 (P9WEY7), TPS4 (P9WEY4)
- Boreostereum vibrans (Stereum vibrans): BvCS (A0A3G1HQN7)
- Coprinopsis cinerea (strain Okayama-7 / 130 / ATCC MYA-4618 / FGSC 9003) (Inky cap fungus) (Hormographiella aspergillata): COP3 (A8NE23)
- Cyclocybe aegerita (Black poplar mushroom) (Agrocybe aegerita): Agr1 (A0A5Q0QRJ3), Agr3 (A0A5Q0QU70)
- Helianthus annuus (Common sunflower): CS (Q4U3F6)
- Postia placenta (strain ATCC 44394 / Madison 698-R) (Brown rot fungus) (Poria monticola): STS-10 (B8PD44), STS-01 (A0A348B779), STS-02 (A0A348B780)
- Zea mays (Maize): TPS10 (Q2NM15)
